NrdR regulon
Caulobacter segnis ATCC 21756, RegPrecise 3

Biological process: Deoxyribonucleotide biosynthesis
Effector: Deoxyribonucleotides
Regulator family: NrdR
Regulator locus tag: Cseg_1658
Regulog: NrdR - Caulobacterales
Regulator type: Transcription factor
Regulation mode: repressor
Size: 3 genes in 3 operons
Method: comparative genomics reconstruction; positions are relative to the first gene's start codon

Regulated operons:
Operon nrdA
  Sites: CCCCAACATCTTGTGG at -303 (score 5.7); CCACAAGATATAGCGG at -72 (score 5.5)
  nrdA (Cseg_3903): Ribonucleotide reductase of class Ia (aerobic), alpha subunit (EC 1.17.4.1)
Operon nrdJ
  Sites: CTTCAACATCTTGTGG at -166 (score 5.6); CCGCAACATCTATTGA at -134 (score 4.4)
  nrdJ (Cseg_2178): Ribonucleotide reductase of class II (coenzyme B12-dependent) (EC 1.17.4.1)
Operon nrdB
  Sites: CTCCTCTATCTTGTGG at -129 (score 3.9); ACACTAGATGTGGTGG at -98 (score 4.7)
  nrdB (Cseg_3897): Ribonucleotide reductase of class Ia (aerobic), beta subunit (EC 1.17.4.1)
